A KEGG ortholog group

## Pathways
* Peptidoglycan biosynthesis (map00550)
* Metabolic pathways (map01100)
* Vancomycin resistance (map01502)
* Two-component system (map02020)

## Modules
* Vancomycin resistance, D-Ala-D-Lac type (M00651)

## Functional classification
* KEGG Orthology (KO) > Brite Hierarchies > Protein families: metabolism > Peptidases and inhibitors
* KEGG Orthology (KO) > Brite Hierarchies > Protein families: metabolism > Peptidoglycan biosynthesis and degradation proteins
* KEGG Orthology (KO) > Brite Hierarchies > Protein families: signaling and cellular processes > Antimicrobial resistance genes
* Enzymes > 3. Hydrolases > 3.4  Acting on peptide bonds (peptidases) > 3.4.17  Metallocarboxypeptidases > 3.4.17.14  this ortholog
* Peptidases and inhibitors > Metallo peptidases > Family M15: zinc D-Ala-D-Ala carboxypeptidase family
* Peptidoglycan biosynthesis and degradation proteins > Peptidoglycan biosynthesis and degradation > Carboxypeptidase
* Antimicrobial resistance genes > Gene sets > Vancomycin resistance modules > Vancomycin resistance, D-Ala-D-Lac type

This ortholog is zinc D-Ala-D-Ala carboxypeptidase.
KEGG ortholog K07260
Symbol: vanY
EC: 3.4.17.14

## Genes in model organisms
* Bacillus subtilis subsp. subtilis 168: yodJ
* Synechocystis sp. PCC 6803: sll0034

## Cross-references
* COG: COG1876
* GO: 0009046

## References
* Arthur M et al. Requirement of the VanY and VanX D,D-peptidases for glycopeptide resistance in enterococci. Mol Microbiol 30:819-30 (1998) doi:10.1046/j.1365-2958.1998.01114.x
* Evers S and Courvalin P. Regulation of VanB-type vancomycin resistance gene expression by the VanS(B)-VanR (B) two-component regulatory system in Enterococcus faecalis V583. J Bacteriol 178:1302-9 (1996) PMID:8631706
